Curated chemical-gene interactions, Comparative Toxicogenomics Database (part 12 of 15)
Organism: Homo sapiens

- ruscogenin inhibits the reaction [the compound results in increased phosphorylation of MAPK8 protein] (PMID 36343453)
- [the compound results in increased activity of PRKDC protein] which results in increased phosphorylation of and results in increased activity of MAPK9 protein (PMID 22366412)
- [[the compound results in increased activity of PRKDC protein] which results in increased phosphorylation of and results in increased activity of MAPK9 protein] promotes the reaction [MAPK9 protein binds to TP53 protein] (PMID 22366412)
- [[[the compound results in increased activity of PRKDC protein] which results in increased phosphorylation of and results in increased activity of MAPK9 protein] promotes the reaction [MAPK9 protein binds to TP53 protein]] inhibits the reaction [MDM2 results in increased degradation of and results in decreased stability of TP53 protein] (PMID 22366412)
- SB 203580 inhibits the reaction [the compound results in increased activity of MAPKAPK2 protein] (PMID 9545260)
- benzyloxycarbonylleucyl-leucyl-leucine aldehyde inhibits the reaction [the compound results in decreased expression of MCL1 protein] (PMID 17553788)
- XPA protein affects the reaction [the compound results in increased expression of MCL1 mRNA] (PMID 18585952)
- TP53 protein inhibits the reaction [the compound results in increased expression of MDM2 protein] (PMID 30177839)
- TP53 protein inhibits the reaction [the compound results in increased expression of MDM2 protein modified form] (PMID 30177839)
- Fulvestrant inhibits the reaction [the compound results in increased expression of MED1 mRNA] (PMID 31646340)
- [sodium the compound results in increased abundance of the compound] which results in increased expression of MGST1 mRNA (PMID 32076005)
- MIR155 promotes the reaction [the compound results in decreased expression of NFE2L2 mRNA] (PMID 28688901)
- MIR155 promotes the reaction [the compound results in decreased expression of NFE2L2 protein] (PMID 28688901)
- 3-(4-methylphenylsulfonyl)-2-propenenitrile inhibits the reaction [the compound promotes the reaction [RELA protein binds to MIR21 promoter]] (PMID 22387281)
- 3-(4-methylphenylsulfonyl)-2-propenenitrile inhibits the reaction [the compound results in increased expression of MIR21 mRNA] (PMID 22387281)
- the compound promotes the reaction [RELA protein binds to MIR21 promoter] (PMID 22387281)
- RELA mutant form inhibits the reaction [the compound results in increased expression of MIR21 mRNA] (PMID 22387281)
- [sodium the compound results in increased abundance of the compound] which results in increased expression of MIR21 mRNA (PMID 24004609)
- STAT3 protein affects the reaction [[sodium the compound results in increased abundance of the compound] which results in increased expression of MIR21 mRNA] (PMID 24004609)
- U 0126 inhibits the reaction [the compound results in increased expression of MIR21 mRNA] (PMID 22387281)
- the compound promotes the reaction [TP53 protein binds to MIR34A promoter] (PMID 25281835)
- Decitabine inhibits the reaction [the compound results in decreased expression of MIRLET7C mRNA] (PMID 24704393)
- MIRLET7C mRNA inhibits the reaction [the compound results in increased phosphorylation of RELA protein] (PMID 24704393)
- SB 203580 inhibits the reaction [the compound results in increased activity of MKNK1 protein] (PMID 9545260)
- RTKI cpd inhibits the reaction [the compound results in increased expression of MMP7 mRNA] (PMID 17400267)
- [the compound results in increased degradation of MTF1 protein] which results in increased expression of PGF mRNA (PMID 25493652)
- 4,6-dimorpholino-N-(4-nitrophenyl)-1,3,5-triazin-2-amine affects the reaction [SQSTM1 protein affects the reaction [the compound results in increased phosphorylation of MTOR protein]] (PMID 38485781)
- [the compound co-treated with arsenic acid co-treated with Cacodylic Acid co-treated with arsenobetaine] results in decreased expression of MTOR mRNA (PMID 39798443)
- [sodium the compound results in increased abundance of the compound] which results in increased phosphorylation of MTOR protein (PMID 31781319)
- SQSTM1 protein affects the reaction [the compound results in increased phosphorylation of MTOR protein] (PMID 38485781)
- [sodium the compound results in increased abundance of the compound] which results in decreased expression of MYB mRNA (PMID 38630284)
- Fulvestrant inhibits the reaction [the compound results in increased expression of MYC mRNA] (PMID 31646340)
- [sodium the compound results in increased abundance of the compound] which results in decreased expression of NAA80 mRNA (PMID 38630284)
- the compound inhibits the reaction [Fulvestrant results in increased expression of NAB2 mRNA] (PMID 31646340)
- Fulvestrant inhibits the reaction [the compound results in increased expression of NAB2 mRNA] (PMID 31646340)
- [sodium the compound results in increased abundance of the compound] which results in increased expression of NCF2 mRNA (PMID 38630284)
- the compound inhibits the reaction [Fulvestrant results in increased expression of NCOR1 mRNA] (PMID 31646340)
- the compound inhibits the reaction [Fulvestrant results in increased expression of NCOR2 mRNA] (PMID 31646340)
- Fulvestrant inhibits the reaction [the compound results in decreased expression of NCOR2 mRNA] (PMID 31646340)
- Taurine inhibits the reaction [the compound results in decreased expression of NDRG4 mRNA] (PMID 23744399)
- acetovanillone inhibits the reaction [[sodium the compound results in increased abundance of the compound] which affects the localization of NFATC1 protein] (PMID 22564430)
- diphenyleneiodonium inhibits the reaction [[sodium the compound results in increased abundance of the compound] which affects the localization of NFATC1 protein] (PMID 22564430)
- Mn(III) 5,10,15,20-tetrakis(N-methylpyridinium-2-yl)porphyrin inhibits the reaction [[sodium the compound results in increased abundance of the compound] which affects the localization of NFATC1 protein] (PMID 22564430)
- [sodium the compound results in increased abundance of the compound] which affects the localization of NFATC1 protein (PMID 22564430)
- NFE2L1 protein affects the susceptibility to the compound (PMID 22476201)
- NFE2L2 protein affects the reaction [the compound affects the expression of NFE2L1 mRNA] (PMID 22476201)
- NFE2L2 protein affects the reaction [the compound affects the expression of NFE2L1 protein] (PMID 22476201)
- 1-methylpropyl-2-imidazolyl disulfide promotes the reaction [the compound results in increased expression of NFE2L2 protein] (PMID 36343453)
- 2-tert-butylhydroquinone promotes the reaction [the compound results in increased expression of NFE2L2 protein] (PMID 36343453)
- [2-tert-butylhydroquinone results in increased activity of NFE2L2 protein] which results in decreased susceptibility to the compound (PMID 22476201)
- the compound inhibits the reaction [epigallocatechin gallate results in increased expression of NFE2L2 mRNA] (PMID 29572906)
- the compound results in increased expression of and results in increased activity of NFE2L2 protein (PMID 25680285)
- the compound results in increased localization of and results in increased activity of NFE2L2 protein (PMID 18550526)
- Auranofin promotes the reaction [the compound results in increased expression of NFE2L2 protein] (PMID 36343453)
- Buthionine Sulfoximine promotes the reaction [the compound results in increased expression of NFE2L2 protein] (PMID 36343453)
- epigallocatechin gallate inhibits the reaction [the compound results in increased expression of NFE2L2 mRNA] (PMID 29572906)
- [lipopolysaccharide, E coli O55-B5 co-treated with the compound] results in increased expression of NFE2L2 protein (PMID 25680285)
- Melatonin inhibits the reaction [the compound results in increased expression of NFE2L2 protein] (PMID 36343453)
- NFE2L2 mutant form inhibits the reaction [[lipopolysaccharide, E coli O55-B5 co-treated with the compound] results in increased expression of NQO1 mRNA] (PMID 25680285)
- NFE2L2 protein affects the reaction [the compound affects the expression of NQO1 protein] (PMID 22476201)
- NFE2L2 protein affects the reaction [the compound results in decreased expression of PLAT mRNA] (PMID 33451022)
- NFE2L2 protein affects the reaction [the compound results in decreased secretion of PLAT protein] (PMID 33451022)
- NFE2L2 protein affects the reaction [the compound results in increased expression of NQO1 mRNA] (PMID 22476201, 33451022)
- NFE2L2 protein affects the reaction [the compound results in increased expression of SRXN1 mRNA] (PMID 22476201)
- NFE2L2 protein affects the reaction [[sodium the compound results in increased abundance of the compound] which results in increased expression of SQSTM1 mRNA] (PMID 31781319)
- NFE2L2 protein affects the reaction [[sodium the compound results in increased abundance of the compound] which results in increased expression of SQSTM1 protein] (PMID 31781319)
- NFE2L2 protein affects the susceptibility to the compound (PMID 22476201)
- NFE2L2 protein alternative form affects the reaction [the compound results in increased expression of SNAI1 mRNA] (PMID 35124418)
- NFE2L2 protein alternative form affects the reaction [the compound results in increased expression of TWIST2 mRNA] (PMID 35124418)
- [sodium the compound results in increased abundance of the compound] which results in increased expression of NFE2L2 mRNA (PMID 31781319)
- [sodium the compound results in increased abundance of the compound] which results in increased expression of NFE2L2 protein (PMID 31781319)
- SQSTM1 protein affects the reaction [[sodium the compound results in increased abundance of the compound] which results in increased expression of NFE2L2 protein] (PMID 31781319)
- the compound results in increased activity of [NFKB1 protein binds to RELB protein] (PMID 18418899)
- [the compound results in increased activity of [NFKB1 protein binds to RELB protein]] which results in increased expression of TNFSF13B mRNA (PMID 18418899)
- the compound inhibits the reaction [TNF protein affects the degradation of NFKBIA protein] (PMID 10967126)
- the compound inhibits the reaction [TNF protein results in increased degradation of NFKBIA protein] (PMID 10775461)
- U 0126 inhibits the reaction [the compound results in increased phosphorylation of NFKBIA protein] (PMID 22387281)
- Melatonin inhibits the reaction [the compound results in increased expression of NLRP3 protein] (PMID 36343453)
- ruscogenin inhibits the reaction [the compound results in increased expression of NLRP3 protein] (PMID 36343453)
- 2-(4-morpholinyl)-8-phenyl-4H-1-benzopyran-4-one inhibits the reaction [the compound results in increased phosphorylation of and results in increased activity of NOS3 protein] (PMID 11788791)
- 2-aminoethoxydiphenyl borate inhibits the reaction [the compound results in increased phosphorylation of NOS3 protein] (PMID 22244921)
- the compound results in increased phosphorylation of and results in increased activity of NOS3 protein (PMID 11788791)
- SB 203580 inhibits the reaction [the compound results in increased phosphorylation of and results in increased activity of NOS3 protein] (PMID 11788791)
- Wortmannin inhibits the reaction [the compound results in increased phosphorylation of and results in increased activity of NOS3 protein] (PMID 11788791)
- RTKI cpd inhibits the reaction [the compound results in decreased expression of NOTCH1 protein modified form] (PMID 18633435)
- [the compound results in increased expression of NQO1 protein] which results in decreased susceptibility to Doxorubicin (PMID 16494910)
- [the compound results in increased expression of NQO1 protein] which results in increased susceptibility to Mitomycin (PMID 16494910)
- Dicumarol inhibits the reaction [[the compound results in increased expression of NQO1 protein] which results in increased susceptibility to Mitomycin] (PMID 16494910)
- Dicumarol inhibits the reaction [NQO1 protein results in decreased susceptibility to the compound] (PMID 16494910)
- epigallocatechin gallate inhibits the reaction [the compound results in increased expression of NQO1 protein] (PMID 29572906)
- [lipopolysaccharide, E coli O55-B5 co-treated with the compound] results in increased expression of NQO1 mRNA (PMID 25680285)
- NQO1 protein results in decreased susceptibility to the compound (PMID 16494910)
- [sodium the compound results in increased abundance of the compound] which results in increased expression of NQO1 mRNA (PMID 31781319, 32076005)
- SQSTM1 protein affects the reaction [[sodium the compound results in increased abundance of the compound] which results in increased expression of NQO1 mRNA] (PMID 31781319)
- Fulvestrant inhibits the reaction [the compound results in decreased expression of NR0B1 mRNA] (PMID 31646340)
- the compound inhibits the reaction [Fulvestrant results in decreased expression of NR0B2 mRNA] (PMID 31646340)
- Fulvestrant inhibits the reaction [the compound results in decreased expression of NR0B2 mRNA] (PMID 31646340)
- the compound inhibits the reaction [Dexamethasone binds to NR3C1 protein] (PMID 2298732)
- the compound inhibits the reaction [Fulvestrant results in increased expression of NR3C1 mRNA] (PMID 31646340)
- [Dexamethasone co-treated with the compound] affects the activity of NR3C1 protein (PMID 33129825)
- [Dexamethasone results in increased susceptibility to the compound] which affects the activity of NR3C1 protein (PMID 33129825)
- Dithiothreitol inhibits the reaction [the compound inhibits the reaction [Dexamethasone binds to NR3C1 protein]] (PMID 2298732)
- Fulvestrant inhibits the reaction [the compound results in increased expression of NRIP1 mRNA] (PMID 31646340)
- Fulvestrant inhibits the reaction [the compound results in increased expression of NRP1 mRNA] (PMID 31646340)
- [sodium the compound results in increased abundance of the compound] which results in increased expression of NUPR1 mRNA (PMID 32076005)
- ODC1 protein affects the susceptibility to the compound (PMID 20376341)
- [sodium the compound results in increased abundance of the compound] inhibits the reaction [OSM protein results in increased phosphorylation of STAT1 protein] (PMID 32076005)
- [sodium the compound results in increased abundance of the compound] which results in decreased expression of P2RY2 mRNA (PMID 38630284)
- acetovanillone inhibits the reaction [the compound results in increased oxidation of PARP1 protein] (PMID 34798142)
- [the compound results in decreased activity of PARP1 protein] which results in decreased chemical synthesis of Poly Adenosine Diphosphate Ribose (PMID 22387748)
- Curcumin promotes the reaction [the compound results in increased expression of PARP1 protein] (PMID 18392098)
- PARP1 protein affects the susceptibility to the compound (PMID 22387748)
- TP53 mutant form inhibits the reaction [the compound results in increased cleavage of PARP1 protein] (PMID 22260869)
- Zinc inhibits the reaction [the compound results in decreased activity of PARP1 protein] (PMID 18707137)
- SQSTM1 protein affects the reaction [the compound results in increased expression of PCNA protein] (PMID 38485781)
- RELA mutant form inhibits the reaction [the compound results in decreased expression of PDCD4 protein] (PMID 22387281)
- Fulvestrant inhibits the reaction [the compound results in increased expression of PDZK1 mRNA] (PMID 31646340)
- the compound results in increased expression of and results in increased secretion of PGF protein (PMID 25493652)
- Fulvestrant inhibits the reaction [the compound results in increased expression of PGR mRNA] (PMID 31646340)
- Fulvestrant inhibits the reaction [the compound results in increased expression of PGR protein] (PMID 11014213)
- Fulvestrant inhibits the reaction [the compound results in increased expression of PHB2 mRNA] (PMID 31646340)
- [sodium the compound results in increased abundance of the compound] which results in decreased expression of PIGR mRNA (PMID 38630284)
- [the compound co-treated with arsenic acid co-treated with Cacodylic Acid co-treated with arsenobetaine] results in decreased expression of PIK3CA mRNA (PMID 39798443)
- [sodium the compound results in increased abundance of the compound] which results in increased expression of PIR mRNA (PMID 32076005)
- [sodium the compound results in increased abundance of the compound] which results in decreased expression of PITX1 mRNA (PMID 32076005)
- 6-hydroxy-2,5,7,8-tetramethylchroman-2-carboxylic acid inhibits the reaction [the compound results in decreased expression of PLAT mRNA] (PMID 33451022)
- the compound results in decreased secretion of and results in decreased activity of PLAT protein (PMID 33451022)
- PML protein results in increased susceptibility to the compound (PMID 24135626)
- PNP protein results in increased chemical synthesis of the compound (PMID 12928150)
- [PNP protein results in increased metabolism of arsenic acid] which results in increased chemical synthesis of the compound (PMID 12928150)
- [sodium the compound results in increased abundance of the compound] which results in decreased expression of POLR2J2 mRNA (PMID 32076005)
- RTKI cpd inhibits the reaction [the compound results in increased expression of PPARD mRNA] (PMID 17400267)
- [sodium the compound results in increased abundance of the compound] which results in decreased expression of PPP1R12B mRNA (PMID 38630284)
- Acetylcysteine inhibits the reaction [the compound promotes the reaction [TARDBP protein binds to PPP1R15A protein]] (PMID 29109149)
- the compound inhibits the reaction [Cycloheximide results in decreased expression of PPP1R15A protein] (PMID 29109149)
- the compound promotes the reaction [TARDBP protein binds to PPP1R15A protein] (PMID 29109149)
- Cycloheximide affects the reaction [the compound results in increased expression of PPP1R15A protein] (PMID 29109149)
- [sodium the compound results in increased abundance of the compound] which results in decreased expression of PPP2R2C mRNA (PMID 32076005)
- [sodium the compound results in increased abundance of the compound] which results in increased expression of PRDX1 mRNA (PMID 32076005)
- the compound inhibits the reaction [TXNL1 protein binds to PSMA1 protein] (PMID 19349280)
- RELA mutant form inhibits the reaction [the compound results in decreased expression of PTEN protein] (PMID 22387281)
- the compound inhibits the reaction [Fulvestrant results in increased expression of PTGS2 mRNA] (PMID 31646340)
- Melatonin inhibits the reaction [the compound results in increased expression of PYCARD protein] (PMID 36343453)
- ruscogenin inhibits the reaction [the compound results in increased expression of PYCARD protein] (PMID 36343453)
- [sodium the compound results in increased abundance of the compound] which results in increased expression of RAB1B mRNA (PMID 23487506)
- the compound inhibits the reaction [Fulvestrant results in increased expression of RALA mRNA] (PMID 31646340)
- Fulvestrant inhibits the reaction [the compound results in decreased expression of RALA mRNA] (PMID 31646340)
- [sodium the compound results in increased abundance of the compound] which results in decreased expression of RAPGEFL1 mRNA (PMID 38630284)
- Fulvestrant inhibits the reaction [the compound results in increased expression of RARA mRNA] (PMID 31646340)
- 1-methylpropyl-2-imidazolyl disulfide promotes the reaction [the compound results in increased phosphorylation of RELA protein] (PMID 36343453)
- 2-(4-morpholinyl)-8-phenyl-4H-1-benzopyran-4-one inhibits the reaction [the compound results in increased phosphorylation of RELA protein] (PMID 36343453)
- 2-tert-butylhydroquinone inhibits the reaction [the compound results in increased phosphorylation of RELA protein] (PMID 36343453)
- the compound results in increased phosphorylation of and affects the localization of RELA protein (PMID 22387281)
- the compound results in increased phosphorylation of and results in increased activity of RELA protein (PMID 20199942)
- Auranofin promotes the reaction [the compound results in increased phosphorylation of RELA protein] (PMID 36343453)
- Buthionine Sulfoximine promotes the reaction [the compound results in increased phosphorylation of RELA protein] (PMID 36343453)
- Decitabine inhibits the reaction [the compound results in increased phosphorylation of RELA protein] (PMID 24704393)
- Heparin inhibits the reaction [the compound affects the localization of RELA protein] (PMID 26677073)
- Melatonin inhibits the reaction [the compound results in increased phosphorylation of RELA protein] (PMID 36343453)
- pyrazolanthrone inhibits the reaction [the compound results in increased phosphorylation of RELA protein] (PMID 36343453)
- RELA mutant form inhibits the reaction [the compound results in decreased expression of SPRY1 protein] (PMID 22387281)
- RELA protein inhibits the reaction [the compound results in increased phosphorylation of and results in increased localization of and results in increased activity of TP53 protein] (PMID 20199942)
- ruscogenin inhibits the reaction [the compound results in increased phosphorylation of RELA protein] (PMID 36343453)
- [sodium the compound results in increased abundance of the compound] which affects the localization of RELA protein (PMID 22564430)
- U 0126 inhibits the reaction [the compound results in increased phosphorylation of and affects the localization of RELA protein] (PMID 22387281)
- U 0126 inhibits the reaction [the compound results in increased phosphorylation of RELA protein] (PMID 36343453)
- [sodium the compound results in increased abundance of the compound] which results in decreased expression of RFXAP mRNA (PMID 38630284)
- 2-(methylamino)isobutyric acid inhibits the reaction [the compound results in increased phosphorylation of RPS6KB1 protein] (PMID 22215663)
- Sirolimus inhibits the reaction [the compound results in increased phosphorylation of RPS6KB1 protein] (PMID 22215663)
- SLC38A2 mutant form inhibits the reaction [the compound results in increased phosphorylation of RPS6KB1 protein] (PMID 22215663)
- [sodium the compound results in increased abundance of the compound] which results in increased phosphorylation of RPS6KB1 protein (PMID 31781319)
- the compound inhibits the reaction [Fulvestrant results in increased expression of S100A5 mRNA] (PMID 31646340)
- the compound inhibits the reaction [Fulvestrant results in increased expression of SAFB mRNA] (PMID 31646340)
- [sodium the compound results in increased abundance of the compound] which results in decreased expression of SDR16C5 mRNA (PMID 32076005)
- [sodium the compound results in increased abundance of the compound] which results in decreased expression of SDR9C7 mRNA (PMID 32076005)
- [sodium the compound results in increased abundance of the compound] which results in increased expression of SERPINE1 mRNA (PMID 32076005)
- the compound promotes the reaction [TP53 protein binds to SIRT1 promoter] (PMID 25281835)
- Taurine inhibits the reaction [the compound results in decreased expression of SIRT1 mRNA] (PMID 23744399)
- [sodium the compound results in increased abundance of the compound] which results in decreased expression of SLC2A1 mRNA (PMID 38630284)
- SQSTM1 protein affects the reaction [the compound results in increased expression of SLC2A1 protein] (PMID 38485781)
- SLC38A2 mutant form inhibits the reaction [the compound results in increased splicing of XBP1 mRNA] (PMID 22215663)
- SLC6A3 protein results in increased susceptibility to the compound (PMID 29566083)
- SLCO1B1 protein results in increased import of the compound (PMID 16479312)
- SLCO1B1 protein results in increased import of the compound analog (PMID 16479312)
- [sodium the compound results in increased abundance of the compound] which results in increased expression of SOD1 mRNA (PMID 31272005, 32076005)
- Fulvestrant inhibits the reaction [the compound results in decreased expression of SPP1 mRNA] (PMID 31646340)
- [sodium the compound results in increased abundance of the compound] inhibits the reaction [Cycloheximide results in decreased expression of SQSTM1 protein] (PMID 31781319)
- [sodium the compound results in increased abundance of the compound] which results in increased expression of SQSTM1 mRNA (PMID 31781319, 32076005)
- [sodium the compound results in increased abundance of the compound] which results in increased expression of SQSTM1 protein (PMID 31781319)
- [sodium the compound results in increased abundance of the compound] which results in decreased expression of SREBF1 mRNA (PMID 38630284)
- [sodium the compound results in increased abundance of the compound] which results in increased phosphorylation of STAT3 protein (PMID 24004609)
- [sodium the compound results in increased abundance of the compound] which results in decreased expression of SULT1C3 mRNA (PMID 32076005)
- [sodium the compound results in increased abundance of the compound] which results in decreased expression of SULT2B1 mRNA (PMID 32076005)
- the compound promotes the reaction [TARDBP protein binds to TIAL1 protein] (PMID 29109149)
- the compound promotes the reaction [TARDBP protein mutant form binds to TIAL1 protein] (PMID 29109149)
- the compound results in increased phosphorylation of and affects the localization of TARDBP protein (PMID 29109149)
- PF-670462 inhibits the reaction [the compound results in increased phosphorylation of TARDBP protein] (PMID 29109149)
- the compound inhibits the reaction [Fulvestrant results in increased expression of TFF1 mRNA] (PMID 31646340)
- Fulvestrant inhibits the reaction [the compound results in increased expression of TFF1 mRNA] (PMID 31646340)
- 1-methylpropyl-2-imidazolyl disulfide promotes the reaction [the compound results in increased expression of and results in increased secretion of TGFA protein] (PMID 36343453)
- 2-(4-morpholinyl)-8-phenyl-4H-1-benzopyran-4-one inhibits the reaction [the compound results in increased expression of and results in increased secretion of TGFA protein] (PMID 36343453)
- 2-tert-butylhydroquinone inhibits the reaction [the compound results in increased expression of and results in increased secretion of TGFA protein] (PMID 36343453)
- the compound results in increased expression of and results in increased secretion of TGFA protein (PMID 31773452, 36343453)
- Auranofin promotes the reaction [the compound results in increased expression of and results in increased secretion of TGFA protein] (PMID 36343453)
- Buthionine Sulfoximine promotes the reaction [the compound results in increased expression of and results in increased secretion of TGFA protein] (PMID 36343453)
- Fulvestrant inhibits the reaction [the compound results in decreased expression of TGFA mRNA] (PMID 31646340)
- Melatonin inhibits the reaction [the compound results in increased expression of and results in increased secretion of TGFA protein] (PMID 36343453)
- pyrazolanthrone inhibits the reaction [the compound results in increased expression of and results in increased secretion of TGFA protein] (PMID 36343453)
- pyrrolidine dithiocarbamic acid inhibits the reaction [the compound results in increased expression of and results in increased secretion of TGFA protein] (PMID 36343453)
- ruscogenin inhibits the reaction [the compound results in increased expression of and results in increased secretion of TGFA protein] (PMID 36343453)
- U 0126 inhibits the reaction [the compound results in increased expression of and results in increased secretion of TGFA protein] (PMID 36343453)
- caffeic acid phenethyl ester inhibits the reaction [the compound results in decreased expression of TGFB2 mRNA] (PMID 16085347)
- [sodium the compound results in increased abundance of the compound] which results in decreased expression of TGM1 mRNA (PMID 32076005)
- [sodium the compound results in increased abundance of the compound] which results in decreased expression of THBS2 mRNA (PMID 38630284)
- the compound inhibits the reaction [TIMM17A protein binds to TIMM23 protein] (PMID 24315374)
- the compound results in decreased expression of and results in increased degradation of TIMM17A protein (PMID 24315374)
- YME1L1 mutant form inhibits the reaction [the compound inhibits the reaction [TIMM17A protein binds to TIMM23 protein]] (PMID 24315374)
- YME1L1 mutant form inhibits the reaction [the compound results in increased degradation of TIMM17A protein] (PMID 24315374)
- Fulvestrant inhibits the reaction [the compound results in decreased expression of TM4SF1 mRNA] (PMID 31646340)
- the compound promotes the reaction [TNF protein results in increased expression of VCAM1 protein] (PMID 16271621)
- [[Buthionine Sulfoximine results in decreased abundance of Glutathione] which co-treated with the compound] inhibits the reaction [TNF protein results in increased expression of VCAM1 protein] (PMID 16271621)
- caffeic acid phenethyl ester inhibits the reaction [the compound results in decreased expression of TNF mRNA] (PMID 16085347)
- XPA protein affects the reaction [the compound results in increased expression of TNFRSF10B mRNA] (PMID 18585952)
- XPA protein affects the reaction [the compound results in increased expression of TNFRSF12A mRNA] (PMID 18585952)
- XPA protein affects the reaction [the compound results in increased expression of TNFRSF1A mRNA] (PMID 18585952)
- Acetylcysteine inhibits the reaction [the compound results in increased expression of TP53 protein] (PMID 22260869)
- alpha-Tocopherol inhibits the reaction [the compound results in increased expression of TP53 mRNA] (PMID 12126965)
- alpha-Tocopherol inhibits the reaction [the compound results in increased expression of TP53 protein] (PMID 12126965)
- [Arsenic Trioxide results in increased abundance of the compound] which results in decreased expression of TP53 protein (PMID 23968587)
- the compound results in increased acetylation of and results in increased phosphorylation of TP53 protein (PMID 33097607)

Compound: arsenite (MeSH C015001)
